Ortholog: CDK inhibitor PHO81
KEGG ortholog K06653
Symbol: PHO81

Pathways
Cell cycle - yeast (map04111)

Genes in model organisms
Saccharomyces cerevisiae (budding yeast): PHO81

References
Lee M et al. Regulation of the Pcl7-Pho85 cyclin-cdk complex by Pho81. Mol Microbiol 38:411-22 (2000) doi:10.1046/j.1365-2958.2000.02140.x
